MNXR167205: apyrase

Reaction: a ribonucleoside 5'-triphosphate (MNXM729013) + 2 H2O (WATER) = a ribonucleoside 5'-phosphate (MNXM737908) + 2 phosphate (MNXM9)
Not balanced or not checked.
Compounds:
- a ribonucleoside 5'-triphosphate (MNXM729013; chebi:61557), C5H8O13P3*, charge -4, SMILES [*][C@@H]1O[C@H](COP(=O)([O-])OP(=O)([O-])OP(=O)([O-])[O-])[C@@H](O)[C@H]1O
- H2O (WATER; mnx:WATER), H2O, charge 0, SMILES [H]O[H]
- a ribonucleoside 5'-phosphate (MNXM737908; chebi:58043), C5H8O7P*, charge -2, SMILES [*][C@@H]1O[C@H](COP(=O)([O-])[O-])[C@@H](O)[C@H]1O
- phosphate (MNXM9; chebi:43474), HO4P, charge -2, SMILES [H]OP(=O)([O-])[O-]
EC numbers: 3.6.1.5 (apyrase)

The same reaction in each source database:
- Rhea 36795: a ribonucleoside 5'-triphosphate + 2 H2O = a ribonucleoside 5'-phosphate + 2 phosphate + 2 H(+)
